Regulation of SREBP1 and lipid metabolism by oncogenic signaling in CSCs
Emerging role of lipid metabolism alterations in Cancer stem cells. Mei Yi, et al. J Exp Clin Cancer Res. 2018;37:118. PMC6003041, F3

Regulation of SREBP1 and lipid metabolism by oncogenic signaling in CSCs. Oncogenic PI3K (H1047R)- and K-Ras (G12 V) activates SREBP1 and SREBP2 to support de novo lipid synthesis and cell growth. The mTOR signaling regulates SREBP1 level through both transcriptional or translational mechanisms. Activation of PI3K.AKT/mTOR signaling pathway or FGFR3 leads to stabilization of SREBP1 protein and promotes SREBP1 translocation to nucleus. Mitotic kinase Cdk1 and Plk1 physically interact with nuclear SREBP1 protein. Sequentially phosphorylation of SREBP1 by Cdk1 and Plk1 blocks binding between the ubiquitin ligase Fbw7 and SREBP1 and attenuates SREBP1 degradation. Upon EGFR signaling activation, the nuclear form of PKM2 physically interacts with SREBP1, activating SREBP target gene expression and lipid biosynthesis

Automatic matches of the figure's words to Homo sapiens gene names (unchecked): ACADVL, ECHS1, ACADS, COX6A2, NANOG, COX15
